Pathway figure: Proposed mechanistic model of FA-97 ameliorates DSS-induced colitis against oxidative stress by activating Nrf2/HO-1 pathway
Paper: FA-97, a New Synthetic Caffeic Acid Phenethyl Ester Derivative, Ameliorates DSS-Induced Colitis Against Oxidative Stress by Activating Nrf2/HO-1 Pathway. Yu Mei, et al. Front Immunol. 2019;10:2969. PMC6960141, F10
Possible Homo sapiens genes, matched automatically to the figure's text: TLR4, KEAP1, IL1B, NQO1
Possible Mus musculus genes, matched automatically to the figure's text: oh, Keap1, Nq1

Caption: Proposed mechanistic model of FA-97 ameliorates DSS-induced colitis against oxidative stress by activating Nrf2/HO-1 pathway. Our findings demonstrated a scenario where FA-97 activates Nrf2 and promotes its nuclear translocation, on one hand increasing the expression of its downstream target proteins HO-1 and NQO-1, to reduce the ROS level and enhance the oxidant resistance, on the other hand inhibiting the NF-κB and AP-1 signaling to suppress the expression of pro-inflammatory cytokines (IL-1β, IL-6, TNF-α, and IL-12), and eventually meliorates inflammatory bowel disease.
